MNXR116885: reaction in the MetaNetX namespace

Reaction: S-adenosyl-L-homocysteine + H(+) + 2-[(3S)-3-carboxy-3-(methylamino)propyl]-L-histidine residue = S-adenosyl-L-methionine + 2-[(3S)-amino-3-carboxypropyl]-L-histidine residue
Mass and charge balanced.

The same reaction in each source database:
- MetaCyc RXN-11370: S-adenosyl-L-methionine + a 2-[(3S)-3-amino-3-carboxypropyl]-L-histidine-[translation elongation factor 2] => a 2-[(3S)-3-carboxy-3-(methylammonio)propyl]-L-histidine-[translation elongation factor 2] + H+ + S-adenosyl-L-homocysteine
